Ligand: Rtn4rl2
Organism: Mus musculus
Protein name: Reticulon-4 receptor-like 2

Receptors in cell-cell communication lists:
Adgrb1 (Adhesion G protein-coupled receptor B1): listed by ConnectomeDB2025; PMID 30477585, 34758294
Adgrb3 (Adhesion G protein-coupled receptor B3): listed by ConnectomeDB2025; PMID 34758294